MNXR170981: meromycolic acid enoyl-[acyl-carrier-protein] reductase

Reaction: a 2,3-saturated meromycolyl-[ACP] (MNXM1091009) + NAD(+) (MNXM8) = a trans-Delta(2)-meromycolyl-[ACP] (MNXM1091010) + NADH (MNXM10)
Not balanced or not checked.
Compounds:
- a 2,3-saturated meromycolyl-[ACP] (MNXM1091009; rheaG:14981)
- NAD(+) (MNXM8; chebi:57540), C21H26N7O14P2, charge -1, SMILES NC(=O)C1=CC=C[N+]([C@@H]2O[C@H](COP(=O)([O-])OP(=O)([O-])OC[C@H]3O[C@@H](N4C=NC5=C4N=CN=C5N)[C@H](O)[C@@H]3O)[C@@H](O)[C@H]2O)=C1
- a trans-Delta(2)-meromycolyl-[ACP] (MNXM1091010; rheaG:14982)
- NADH (MNXM10; chebi:57945), C21H27N7O14P2, charge -2, SMILES NC(=O)C1=CN([C@@H]2O[C@H](COP(=O)([O-])OP(=O)([O-])OC[C@H]3O[C@@H](N4C=NC5=C4N=CN=C5N)[C@H](O)[C@@H]3O)[C@@H](O)[C@H]2O)C=CC1
EC numbers: 1.3.1.118 (meromycolic acid enoyl-[acyl-carrier-protein] reductase)

The same reaction in each source database:
- Rhea 57740: a 2,3-saturated meromycolyl-[ACP] + NAD(+) = a trans-Delta(2)-meromycolyl-[ACP] + NADH + H(+)
